Subunit: ATP6V0D1
Organism: Homo sapiens

Complexes listed under this subunit:
1. ATP6V0E1, ATP6AP2, ATP6V0C x9, ATP6V0D1, ATP6AP1, RNASEK, ATP6V0A1, ATP6V0B [PDB; PDB:6wlw]
2. HT_DM_Cluster40: ATP6V0E1, ATP6AP2, ATP6V0D1, TCIRG1, MOGAT2, VMA21, AWAT1, AWAT2, DGAT2L6, MOGAT3, KIAA2013, ATP6V0D2, ATP6V0E2, ATP6V0A1, MOGAT1, DGAT2, ATP6V0A4, ATP6V0A2 [Compleat; PMID 22036573]